UDP-alpha-D-galactose:N-acetyl-beta-D-glucosaminyl-R 3-beta-D-galactosyltransferase
KEGG reaction R11714

## Equation
UDP-alpha-D-galactose + N-Acetyl-beta-D-glucosaminide <=> UDP + 1,3-beta-D-Galactosyl-N-acetyl-D-glucosaminyl-R

## Compounds
  UDP (C00015, C9H14N2O12P2)
  UDP-alpha-D-galactose (C00052, C15H24N2O17P2)
  N-Acetyl-beta-D-glucosaminide (C03518, C8H14NO6R)
  1,3-beta-D-Galactosyl-N-acetyl-D-glucosaminyl-R (C04656, C14H24NO11R)

## Substrate-product pairs
  N-Acetyl-beta-D-glucosaminide / 1,3-beta-D-Galactosyl-N-acetyl-D-glucosaminyl-R (RC00049)

## Enzymes
  N-acetyl-beta-D-glucosaminide beta-(1,3)-galactosyltransferase (EC 2.4.1.86)

## Cross-references
  RHEA: 53435
